Causal activity model. Organism: Danio rerio.

1. activity of exosc5 [mutant phenotype: PMID 32504085]
   is causally upstream of or within brain development [mutant phenotype: PMID 32504085]

Gene products: exosc5

Model: brain development enabled by exosc5 (D.rerio)